MNXR167097: reaction in the MetaNetX namespace

Reaction: hexadecanoyl-CoA (MNXM1106160) + 1-hexadecanoyl-sn-glycero-3-phospho-(1'-sn-glycerol) (MNXM6605) = CoA (MNXM727276) + 1,2-dihexadecanoyl-sn-glycero-3-phospho-(1'-sn-glycerol) (MNXM734042)
Mass and charge balanced.

The same reaction in each source database:
- Rhea 35851: 1-hexadecanoyl-sn-glycero-3-phospho-(1'-sn-glycerol) + hexadecanoyl-CoA = 1,2-dihexadecanoyl-sn-glycero-3-phospho-(1'-sn-glycerol) + CoA
